ARFIP2: innate immunity interactions
Curated in InnateDB. Organism: Homo sapiens.

- APP physically associates with ARFIP2 (physical association). protein array, PMID 21832049